transmembrane 4 L6 family member 4
KEGG ortholog K24919
Symbol: TM4SF4

## Functional classification
  KEGG Orthology (KO) > Not Included in Pathway or Brite > Unclassified: signaling and cellular processes > Signaling proteins

## Genes in model organisms
  Homo sapiens (human): TM4SF4
  Mus musculus (house mouse): Tm4sf4
  Rattus norvegicus (rat): Tm4sf4
  Danio rerio (zebrafish): tm4sf4, tm4sf21b, tm4sf21a

## Cross-references
  TC: 8.A.75.1.1

## References
  Wice BM and Gordon JI. A tetraspan membrane glycoprotein produced in the human intestinal epithelium and liver that can regulate cell density-dependent proliferation. J Biol Chem 270:21907-18 (1995) PMID:7665614
